microRNA: hsa-miR-6126
Species: Homo sapiens
Database: miRTarBase
Content: experimentally tested microRNA to target interactions; genes are those of the organism named

Weak evidence from HITS-CLIP, PMID 19536157 (3):
PLCE1 C1D HLA-E

Weak evidence from HITS-CLIP, PMID 23313552 (3):
- MEAF6 (MYST/Esa1 associated factor 6)
- PIAS2 (protein inhibitor of activated STAT 2)
- ZFP36 (ZFP36 zinc finger CCCH-type)

Weak evidence from HITS-CLIP, PMID 23824327 (4):
AKAP5, ABCC12, CDKL1, IRAK3

Weak evidence from HITS-CLIP, PMID 27418678 (1):
ZC3H12D

Weak evidence from PAR-CLIP, PMID 20371350 (8):
- ITGB1 (integrin subunit beta 1)
- MRPL49 (mitochondrial ribosomal protein L49)
- AKAP17A (A-kinase anchoring protein 17A)
- SP1 (Sp1 transcription factor)
- ASB1 (ankyrin repeat and SOCS box containing 1)
- CCDC6 (coiled-coil domain containing 6)
- NUFIP2 (nuclear FMR1 interacting protein 2)
- CENPQ (centromere protein Q)

Weak evidence from PAR-CLIP, PMID 21572407 (6):
- TRIM66 (tripartite motif containing 66)
- MECP2 (methyl-CpG binding protein 2)
- SIAH2 (siah E3 ubiquitin protein ligase 2)
- NR6A1 (nuclear receptor subfamily 6 group A member 1)
- CANX (calnexin)
- SATB2 (SATB homeobox 2)

Weak evidence from PAR-CLIP, PMID 22012620 (1):
CLDN11

Weak evidence from PAR-CLIP, PMID 22100165 (15):
- CCDC80 (coiled-coil domain containing 80)
- CITED2 (Cbp/p300 interacting transactivator with ED-rich tail 2)
- HAX1 (HCLS1 associated protein X-1)
- HDX (highly divergent homeobox)
- HS3ST1 (heparan sulfate-glucosamine 3-sulfotransferase 1)
- LIFR (LIF receptor subunit alpha)
- LLPH (LLP homolog, long-term synaptic facilitation factor)
- MSH6 (mutS homolog 6)
- MTNAP1 (mitochondrial nucleoid associated protein 1)
- ONECUT1 (one cut homeobox 1)
- SETD9 (SET domain containing 9)
- TMCC3 (transmembrane and coiled-coil domain family 3)
- TMEM106B (transmembrane protein 106B)
- UBE2D3 (ubiquitin conjugating enzyme E2 D3)
- ZFP3 (ZFP3 zinc finger protein)

Weak evidence from PAR-CLIP, PMID 22291592 (3):
CBLL2, NKX2-5, OXGR1

Weak evidence from PAR-CLIP, PMID 23446348 (6):
ADAMTS4, FTH1, FYRD1, KCTD12, WEE1, ZNF354B

Weak evidence from PAR-CLIP, PMID 23592263 (11):
ADISSP, ARRB1, CD81, GLO1, MAPKBP1, NRARP, OTUB1, PMP22, RPS14, UBN2, ZNF74

Weak evidence from PAR-CLIP, PMID 24398324 (2):
- MDM2 (MDM2 proto-oncogene)
- PSMD7 (proteasome 26S subunit, non-ATPase 7)

Weak evidence from PAR-CLIP, PMID 26701625 (5):
NACC1 RBM14-RBM4 SZRD1 TTL ZBTB37

Weak evidence from PAR-CLIP, PMID 27292025 (2):
- LGALS3BP (galectin 3 binding protein)
- UQCR11 (ubiquinol-cytochrome c reductase, complex III subunit XI)
